Candidate Mus musculus genes, from OCR of the figure and alias matching: Stk33, Pkd2, Hif1a

Caption: (A) among other client proteins stabilized by HSP90 chaperone, STK33 is implicated in tumor growth and angiogenesis. (B) degradation of STK33 following pharmacologic inhibition of HSP90 negatively impacts on HIF-1α accumulation and VEGF secretion in hypoxic tumors. Consequently, tumor growth and tumor-driven vascularization are significantly suppressed. (C) ectopic STK33 partially restores HIF-1α accumulation and VEGF release in hypoxic cancer cells subjected to pharmacologic HSP90 inhibition. (D) high expression of STK33 is associated (at least in some tumor entities) with augmented PKD2 phosphorylation, another HSP90 client kinase involved in tumor blood vessel formation. Thus, HSP90 chaperone may promote vascularization of tumors by coordinating (at least) two client proteins aiming at a fast & robust activation of HIF-1α/VEGF signaling pathway.
Paper: STK33 participates to HSP90-supported angiogenic program in hypoxic tumors by regulating HIF-1α/VEGF signaling pathway. Yang Liu, et al. Oncotarget. 2017 Sep 29;8(44):77474-77488. PMC5652794, F8
Pathway figure: STK33 participates to HSP90-supported angiogenic program in hypoxic tumors by regulating HIF-1A/VEGF signaling pathway
